Slc9a3r1: innate immunity interactions
Curated in InnateDB. Organism: Mus musculus.

- NF2 interacts with Slc9a3r1 (physical association). anti bait coimmunoprecipitation, fibroblast, embryonic fibroblast cell line, PMID 15161943
- Podxl interacts with Slc9a3r1 (physical association). anti bait coimmunoprecipitation, bone marrow, PMID 16410385
- Podxl2 interacts with Slc9a3r1 (physical association). pull down, bone marrow, PMID 16410385